Transcriptional Profiling of Resistant and Susceptible Cultivars of Grapevine (Vitis L.) Reveals Hypersensitive Responses to Plasmopara viticola
Transcriptional Profiling of Resistant and Susceptible Cultivars of Grapevine (Vitis L.) Reveals Hypersensitive Responses to Plasmopara viticola. Peijie Gong, et al. Front Microbiol. 2022;13:846504. PMC9097084, F9

Model for two types of cells belonged to susceptible and resistance grape in response to downy mildew strains BS-4-MW. The diagram represents some of the characteristic features of two different grape cells during P. viticola infection. Left side (red) is as susceptible cell of Vitis vinifera cv. “Zitian Seedless” grape. Right side (blue) is as resistant cell of Vitis “Kober 5BB” rootstocks grape accomplices with HR-like cell death. The middle overlapping part (purple) is some signal pathway shared both in the susceptible/resistant cells. R gens Resistant genes; NBS-LRR nucleotide-binding site, leucine-rich repeats, as R receptors to recognize effecters; MAPK Mitogen- activated protein kinase; NADPH nicotinamide adenine dinucleotide phosphate hydrogen; Ca2+, Calcium ion; STS, Stilbene synthase; VPE, Vacuole processing enzyme; MC, Metacaspase; PLCP, Papain-like cysteine protease; ROS, reactive oxygen species; TFs, Transcription factors; HR, hypersensitive response.

Text mining of the figure suggests these Homo sapiens genes: ERF, MYB, STS
